Equation: a phenol + 3'-phosphoadenylyl sulfate = an aryl sulfate + adenosine 3',5'-bisphosphate + H(+)
Left side:
- a phenol [phenols]: CHEBI:33853; formula C6HOR5, charge 0; SMILES *c1c(*)c(*)c(O)c(*)c1*
- 3'-phosphoadenylyl sulfate [3'-phosphonato-5'-adenylyl sulfate(4−)]: CHEBI:58339; formula C10H11N5O13P2S, charge -4; SMILES Nc1ncnc2c1ncn2[C@@H]1O[C@H](COP(=O)([O-])OS(=O)(=O)[O-])[C@@H](OP(=O)([O-])[O-])[C@H]1O
Right side:
- an aryl sulfate [phenyl sulfate oxoanion]: CHEBI:140317; formula C6O4SR5, charge -1; SMILES *c1c(*)c(*)c(OS(=O)(=O)[O-])c(*)c1*
- adenosine 3',5'-bisphosphate [adenosine 3',5'-bismonophosphate(4−)]: CHEBI:58343; formula C10H11N5O10P2, charge -4; SMILES Nc1ncnc2c1ncn2[C@@H]1O[C@H](COP(=O)([O-])[O-])[C@@H](OP(=O)([O-])[O-])[C@H]1O
- H(+) [hydron]: CHEBI:15378; formula H, charge 1; SMILES [H+]
Reaction SMILES (left to right): *C1=C(*)C(*)=C(O)C(*)=C1*.NC1=NC=NC2=C1N=CN2[C@@H]1O[C@H](COP(=O)([O-])OS(=O)(=O)[O-])[C@@H](OP(=O)([O-])[O-])[C@H]1O>>*C1=C(*)C(*)=C(OS(=O)(=O)[O-])C(*)=C1*.NC1=NC=NC2=C1N=CN2[C@@H]1O[C@H](COP(=O)([O-])[O-])[C@@H](OP(=O)([O-])[O-])[C@H]1O.[H+]
Status: approved, chemically balanced.
General form of 11 reaction(s):
- 4-nitrophenol + 3'-phosphoadenylyl sulfate = 4-nitrophenyl sulfate + adenosine 3',5'-bisphosphate (RHEA:66548)
- 2-naphthol + 3'-phosphoadenylyl sulfate = 2-naphthyl sulfate + adenosine 3',5'-bisphosphate + H(+) (RHEA:66572)
- 4-isopropylphenol + 3'-phosphoadenylyl sulfate = 4-isopropylphenyl sulfate + adenosine 3',5'-bisphosphate + H(+) (RHEA:66576)
- bisphenol A + 3'-phosphoadenylyl sulfate = bisphenyl A sulfate + adenosine 3',5'-bisphosphate + H(+) (RHEA:66580)
- 3,3',5-triiodo-L-thyronine + 3'-phosphoadenylyl sulfate = 3,3',5-triiodo-L-thyronine sulfate + adenosine 3',5'-bisphosphate + H(+) (RHEA:67876)
- 3,3',5'-triiodo-L-thyronine + 3'-phosphoadenylyl sulfate = 3,3',5'-triiodo-L-thyronine sulfate + adenosine 3',5'-bisphosphate + H(+) (RHEA:67888)
- 3,3'-diiodo-L-thyronine + 3'-phosphoadenylyl sulfate = 3,3'-diiodo-L-thyronine sulfate + adenosine 3',5'-bisphosphate + H(+) (RHEA:67892)
- a phenolic steroid + 3'-phosphoadenylyl sulfate = a phenolic steroid 3-O-sulfate + adenosine 3',5'-bisphosphate + H(+) (RHEA:68460)
- (R)-adrenaline + 3'-phosphoadenylyl sulfate = (R)-adrenaline 4'-O-sulfate + adenosine 3',5'-bisphosphate + H(+) (RHEA:83343)
- (R)-noradrenaline + 3'-phosphoadenylyl sulfate = (R)-noradrenaline 4'-O-sulfate + adenosine 3',5'-bisphosphate + H(+) (RHEA:83351)
- L-thyroxine + 3'-phosphoadenylyl sulfate = L-thyroxine sulfate + adenosine 3',5'-bisphosphate + H(+) (RHEA:83575)

Enzymes curated in Swiss-Prot (25 proteins, 10 organisms):
- Bos taurus (Bovine): SULT1A1 (P50227; physiological direction left-to-right; by similarity); SULT1B1 (Q3T0Y3; physiological direction left-to-right; experimental; PMID:25539458)
- Caenorhabditis elegans: ssu-1 (Q9U2Z2; experimental; PMID:16567400, PMID:16973616)
- Canis lupus familiaris (Dog) (Canis familiaris): SULT1A1 (Q29476; physiological direction left-to-right; experimental; PMID:12054462); SULT1B1 (Q95JD5; physiological direction left-to-right; experimental; PMID:11368519)
- Gallus gallus (Chicken): SULT1B1 (Q8JG30; physiological direction left-to-right; experimental; PMID:15234270)
- Homo sapiens (Human): SULT1C2 (O00338; physiological direction left-to-right; experimental; PMID:10481272, PMID:10783263, PMID:9852044); SULT1B1 (O43704; physiological direction left-to-right; experimental; PMID:28084139, PMID:9443824, PMID:9463486); SULT1C4 (O75897; physiological direction left-to-right; experimental; PMID:17425406, PMID:26948952, PMID:28222028, PMID:9852044); SULT1A3 (P0DMM9; experimental; PMID:8093002); SULT1A4 (P0DMN0; physiological direction left-to-right; by similarity); SULT1A1 (P50225; physiological direction left-to-right; experimental; PMID:10199779, PMID:12471039, PMID:16221673, PMID:21723874, PMID:22069470, PMID:7834621, PMID:8093002); SULT1A2 (P50226; experimental; PMID:20417180); SULT1C3 (Q6IMI6; experimental; PMID:17425406, PMID:28992322)
- Macaca fascicularis (Crab-eating macaque) (Cynomolgus monkey): SULT1C4 (A0A2K5X3B6; physiological direction left-to-right; experimental; PMID:31100221); SULT1A1 (P52846; physiological direction left-to-right; by similarity)
- Mus musculus (Mouse): Sult1a1 (P52840; physiological direction left-to-right; by similarity); Sult1c2 (Q9D939; physiological direction left-to-right; experimental; PMID:12164856); Sult1b1 (Q9QWG7; physiological direction left-to-right; experimental; PMID:9644246)
- Oryctolagus cuniculus (Rabbit): SULT1C2 (O46503; physiological direction left-to-right; experimental; PMID:10481272)
- Rattus norvegicus (Rat): Sult1a1 (P17988; physiological direction left-to-right; experimental; PMID:1513323, PMID:7889867, PMID:8447833); Sult1b1 (P52847; physiological direction left-to-right; experimental; PMID:12773305, PMID:8530477); Sult1c2 (Q9WUW8; physiological direction left-to-right; experimental; PMID:10872834); Sult1c2a (Q9WUW9; physiological direction left-to-right; experimental; PMID:10872834)
- Ictalurus punctatus (Channel catfish) (Silurus punctatus): (P82609)

Literature: PMID:12471039, PMID:16221673, PMID:20417180, PMID:21723874, PMID:22069470

Enzyme classification: EC 2.8.2.1, aryl sulfotransferase
Gene Ontology function: GO:0004062 aryl sulfotransferase activity
Cross-references: MetaCyc ARYL-SULFOTRANSFERASE-RXN; KEGG R01242
Rhea entry RHEA:12164.
